Left side:
- kanamycin A [kanamycin A(4+)]: CHEBI:58214; formula C18H40N4O11, charge 4; SMILES [NH3+]C[C@H]1O[C@H](O[C@H]2[C@H](O)[C@@H](O[C@H]3O[C@H](CO)[C@@H](O)[C@H]([NH3+])[C@H]3O)[C@H]([NH3+])C[C@@H]2[NH3+])[C@H](O)[C@@H](O)[C@@H]1O
- UTP [UTP(4−)]: CHEBI:46398; formula C9H11N2O15P3, charge -4; SMILES O=c1ccn([C@@H]2O[C@H](COP(=O)([O-])OP(=O)([O-])OP(=O)([O-])[O-])[C@@H](O)[C@H]2O)c(=O)[nH]1
Right side:
- 4'-uridylylkanamycin A [4'-uridylylkanamycin A(3+)]: CHEBI:233210; formula C27H50N6O19P, charge 3; SMILES [NH3+]C[C@H]1O[C@H](O[C@H]2[C@H](O)[C@@H](O[C@H]3O[C@H](CO)[C@@H](O)[C@H]([NH3+])[C@H]3O)[C@H]([NH3+])C[C@@H]2[NH3+])[C@H](O)[C@@H](O)[C@@H]1OP(=O)([O-])OC[C@H]1O[C@@H](n2ccc(=O)[nH]c2=O)[C@H](O)[C@@H]1O
- diphosphate [diphosphate(3−)]: CHEBI:33019; formula HO7P2, charge -3; SMILES O=P([O-])([O-])OP(=O)([O-])O
Reaction SMILES (left to right): [NH3+]C[C@H]1O[C@H](O[C@H]2[C@H](O)[C@@H](O[C@H]3O[C@H](CO)[C@@H](O)[C@H]([NH3+])[C@H]3O)[C@H]([NH3+])C[C@@H]2[NH3+])[C@H](O)[C@@H](O)[C@@H]1O.O=C1C=CN([C@@H]2O[C@H](COP(=O)([O-])OP(=O)([O-])OP(=O)([O-])[O-])[C@@H](O)[C@H]2O)C(=O)N1>>[NH3+]C[C@H]1O[C@H](O[C@H]2[C@H](O)[C@@H](O[C@H]3O[C@H](CO)[C@@H](O)[C@H]([NH3+])[C@H]3O)[C@H]([NH3+])C[C@@H]2[NH3+])[C@H](O)[C@@H](O)[C@@H]1OP(=O)([O-])OC[C@H]1O[C@@H](N2C=CC(=O)NC2=O)[C@H](O)[C@@H]1O.O=P([O-])([O-])OP(=O)([O-])O
Status: approved, chemically balanced.

Enzymes curated in Swiss-Prot (2 proteins, 2 organisms):
- Staphylococcus aureus: knt, Aminoglycoside nucleotidyltransferase (4') (P05057; experimental; PMID:21040710)
- Bacillus sp: knt, Aminoglycoside nucleotidyltransferase (4') (P05058; by similarity)

Literature: PMID:21040710

These participants make up RHEA:83707: kanamycin A + UTP = 4'-uridylylkanamycin A + diphosphate
